BRCA1 functions independently of homologous recombination in DNA interstrand cross-link repair
BRCA1 functions independently of homologous recombination in DNA interstrand cross-link repair. Samuel F Bunting, et al. Mol Cell. ;46(2):125-135. PMC3340543, F6

(a) Treatment with PARP inhibitor stabilizes spontaneous DNA single-strand breaks, which are converted to DSBs during DNA replication (; ). (b) DNA DSBs can be repaired either by NHEJ or HR. (c) 5′ – 3′ exonuclease resection commits repair to the error-free HR pathway. 53BP1 antagonizes double-strand break resection. (d) Ku70/80 can potentially join the DSB to a second DNA end present in the cells to cause chromosome rearrangements. (e) Treatment with cisplatin or MMC generates interstrand DNA cross-links. (f) Interstrand cross-links cause replication fork stalling and collapse. Accumulation of FANCI/D2, dependent on BRCA1, recruits endonucleases that cut DNA on either side of the interstrand cross-link to generate a double-strand break (g). (h) Trans-lesion synthesis (TLS) and (i) nucleotide excision repair (NER) re-generate duplex DNA on one sister chromatid, enabling homology-dependent repair of the DNA DSB. (j) Aberrant joining mediated by Ku70/80-competes with normal repair and can potentially generate chromosome rearrangements leading to cancer or cell death.
